NPC-567
Type: peptide

Targets:
B2 receptor [Bdkrb2] (antagonist; pIC50 8.7; mouse; PMID 8302267)
B2 receptor [BDKRB2] (antagonist; pIC50 6.9; human; PMID 8302267)
B2 receptor [BDKRB2] (antagonist; pA2 5.2; human; PMID 9650825)